acylcarnitine
Homo sapiens, Comparative Toxicogenomics Database, MeSH C116917

Effects on cell and tissue processes:
- [Diethylhexyl Phthalate results in decreased lipid homeostasis] which results in increased abundance of acylcarnitine, in Hepatocytes, Cell Line, Tumor (PMID 32353385)
- [perfluorooctane sulfonic acid results in decreased lipid homeostasis] which results in decreased abundance of acylcarnitine, in Hepatocytes, Cell Line, Tumor (PMID 32353385)
